Protein: Nphs1 (nephrosis 1, nephrin)
Species: Mus musculus
Database: PhosphoSitePlus regulatory sites
Protein type: Cell adhesion; Immunoglobulin superfamily; Membrane protein, integral
UniProt: Q9QZS7

Modified sites with a known effect (6):
- T1134 phosphorylation: EYEESQWtGDRDTRS | process: endocytosis, induced | PMID 35451598
- T1139 phosphorylation: QWTGDRDtRSSTVST | process: endocytosis, induced | PMID 35451598
- S1160 phosphorylation: YYSMRDFsPQLPPTL | function: molecular association, regulation | process: endocytosis, induced | protein binding: PICK1 (induced); PKCA (induced) | PMID 35451598
- Y1191 phosphorylation: MAFPGHLyDEVERVY | function: molecular association, regulation | process: cytoskeletal reorganization | protein binding: NCK1 (induced) | note: induce podocyte repair | PMID 18212058; 34391780
- Y1208 phosphorylation: PGVWGPLyDEVQMDP | function: molecular association, regulation | process: cytoskeletal reorganization | protein binding: NCK1 (induced) | note: induce podocyte repair | PMID 18212058; 34391780
- Y1232 phosphorylation: YEDPRGIyDQVAADM | function: molecular association, regulation | process: cytoskeletal reorganization | protein binding: NCK1 (induced) | PMID 18212058
